Oxidative phosphorylation in Strongylocentrotus purpuratus (Purple sea urchin)

Class: Energy metabolism

Member: Cytochrome c oxidase subunit 1, gene COI, UniProt P15544, EC 7.1.1.9
  4 Fe(II)-[cytochrome c] + O2 + 8 H(+)(in) => 4 Fe(III)-[cytochrome c] + 2 H2O + 4 H(+)(out) [RHEA:11436]
  Cofactors: heme, Cu cation
  Location: Mitochondrion inner membrane; Multi-pass membrane protein
  Evidence for the pathway: by similarity
